Causal activity model. Organism: Homo sapiens.

1. G protein-coupled receptor activity involved in regulation of postsynaptic membrane potential, enabled by GRID1 [direct assay: PMID 27276689]
   input: GNAQ [PMID 27276689]
   occurs in: postsynaptic density membrane (part of dopaminergic neuron) [GO_REF:0000033]
   part of: phospholipase C-activating G protein-coupled receptor signaling pathway (part of synaptic signaling via neuropeptide) [PMID 27276689]
   small-molecule activator (+): L-glutamate(1-) (located in synaptic cleft)
   directly positively regulates (+) step 2 (GNAQ G protein activity) [direct assay: PMID 27276689]
2. G protein activity, enabled by GNAQ [direct assay: PMID 37991948]
   occurs in: cytoplasmic side of plasma membrane [PMID 27276689]
   part of: phospholipase C-activating G protein-coupled receptor signaling pathway [PMID 37991948]
   directly positively regulates (+) step 3 (PLCB3 phosphatidylinositol-4,5-bisphosphate phospholipase C activity) [direct assay: PMID 37991948]
3. phosphatidylinositol-4,5-bisphosphate phospholipase C activity, enabled by PLCB3 [direct assay: PMID 9188725]
   occurs in: postsynaptic cytosol [PMID 27276689]
   output: 1D-myo-inositol 1,4,5-trisphosphate(6-) [PMID 9188725]; 1,2-diacyl-sn-glycerol [PMID 9188725]
   part of: phospholipase C-activating G protein-coupled receptor signaling pathway [PMID 20966218]
4. calcium,diacylglycerol-dependent serine/threonine kinase activity, enabled by PRKCG [direct assay: PMID 23115168]
   occurs in: postsynaptic cytosol (part of Purkinje cell) [PMID 23115168]
   part of: phospholipase C-activating G protein-coupled receptor signaling pathway [PMID 23115168]
   small-molecule activator (+): 1D-myo-inositol 1,4,5-trisphosphate(6-); 1,2-diacyl-sn-glycerol
   indirectly positively regulates (+) step 5 (GRID1 transmitter-gated monoatomic ion channel activity involved in regulation of postsynaptic membrane potential) [direct assay: PMID 27276689]
5. transmitter-gated monoatomic ion channel activity involved in regulation of postsynaptic membrane potential, enabled by GRID1 [sequence similarity: GO_REF:0000024]
   occurs in: postsynaptic density membrane (part of dopaminergic neuron) [GO_REF:0000024]
   part of: synaptic signaling via neuropeptide [GO_REF:0000024]
Other statements:
- synaptic cleft

Gene products: GNAQ, GRID1, PLCB3, PRKCG

Model: GRIM1 activates GRID1 via GNAQ in dopamine neurons (Human).